CTP biosynthesis via de novo pathway in Anaplasma phagocytophilum (strain HZ)

Class: Pyrimidine metabolism

Sub-pathway: UDP from UMP (UMPK route)
Step 1 of 1: Uridylate kinase, gene pyrH (APH_0111), UniProt Q2GLL2, EC 2.7.4.22
  UMP + ATP = UDP + ADP [RHEA:24400]
  Regulation: Allosterically activated by GTP. Inhibited by UTP.
  Location: Cytoplasm
  Evidence for the pathway: by sequence model

Sub-pathway: CTP from UDP
Step 2 of 2: CTP synthase, gene pyrG (APH_0038), UniProt Q2GLS9, EC 6.3.4.2
  UTP + L-glutamine + ATP + H2O = CTP + L-glutamate + ADP + phosphate + 2 H(+) [RHEA:26426]
  L-glutamine + H2O = L-glutamate + NH4(+) [RHEA:15889]
  UTP + NH4(+) + ATP = CTP + ADP + phosphate + 2 H(+) [RHEA:16597]
  Regulation: Allosterically activated by GTP, when glutamine is the substrate; GTP has no effect on the reaction when ammonia is the substrate. The allosteric effector GTP functions by stabilizing the protein conformation that binds the tetrahedral intermediate(s) formed during glutamine hydrolysis. Inhibited by the product CTP, via allosteric rather than competitive inhibition.
  Evidence for the pathway: by sequence model
